Reaction: 1,4-lactone hydroxyacylhydrolase
KEGG reaction R03708

Equation
gamma-Butyrolactone + H2O <=> 4-Hydroxyacid

Compounds
* H2O (C00001, H2O)
* gamma-Butyrolactone (C01770, C4H6O2)
* 4-Hydroxyacid (C01991, C4H8O3)

Substrate-product pairs
* gamma-Butyrolactone / 4-Hydroxyacid (RC00983)

Enzymes
* 1,4-lactonase (EC 3.1.1.25)

Comment
* general reaction

Cross-references
* RHEA: 12748
